Tipifarnib (USAN/INN)
KEGG drug D03720

Properties
  Formula: C27H22Cl2N4O
  Exact mass: 488.1171
  Mol weight: 489.39

Efficacy
  Antineoplastic

Targets
  FNT

Pathways of the targets
  Terpenoid backbone biosynthesis (hsa00900)

Classification
  Target-based classification of drugs > Enzymes > Transferases (EC2) > Alkyl/Aryl transferases > FNT

Comment
  Treatment of advanced pancreatic cancer, colorectal cancer, and nonsmall cell lung cancer

Cross-references
  CAS: 192185-72-1
  PubChem: 17397811
  ChEBI: 141969
  PDB-CCD: JAN[PDBj]
  LigandBox: D03720
  J-GLOBAL: J2.227.995E
